Pathway: L-lysine biosynthesis via DAP pathway
Organism: Proteus mirabilis (strain HI4320)

Class: Amino-acid biosynthesis

Sub-pathway: (S)-tetrahydrodipicolinate from L-aspartate
Step 4 of 4: 4-hydroxy-tetrahydrodipicolinate reductase, gene dapB (PMI0019), UniProt B4F2T9, EC 1.17.1.8
  (S)-2,3,4,5-tetrahydrodipicolinate + NAD(+) + H2O = (2S,4S)-4-hydroxy-2,3,4,5-tetrahydrodipicolinate + NADH + H(+) [RHEA:35323]
  (S)-2,3,4,5-tetrahydrodipicolinate + NADP(+) + H2O = (2S,4S)-4-hydroxy-2,3,4,5-tetrahydrodipicolinate + NADPH + H(+) [RHEA:35331]
  Location: Cytoplasm
  Evidence for the pathway: by sequence model

Sub-pathway: LL-2,6-diaminopimelate from (S)-tetrahydrodipicolinate (succinylase route)
Step 1 of 3: 2,3,4,5-tetrahydropyridine-2,6-dicarboxylate N-succinyltransferase, gene dapD (PMI2288), UniProt B4F2D6, EC 2.3.1.117
  (S)-2,3,4,5-tetrahydrodipicolinate + succinyl-CoA + H2O = (S)-2-succinylamino-6-oxoheptanedioate + CoA [RHEA:17325]
  Location: Cytoplasm
  Evidence for the pathway: by sequence model
Step 3 of 3: Succinyl-diaminopimelate desuccinylase, gene dapE (PMI1556), UniProt B4EY70, EC 3.5.1.18
  N-succinyl-(2S,6S)-2,6-diaminopimelate + H2O = (2S,6S)-2,6-diaminopimelate + succinate [RHEA:22608]
  Cofactors: Zn(2+), Co(2+)
  Function: Catalyzes the hydrolysis of N-succinyl-L,L-diaminopimelic acid (SDAP), forming succinate and LL-2,6-diaminopimelate (DAP), an intermediate involved in the bacterial biosynthesis of lysine and meso-diaminopimelic acid, an essential component of bacterial cell walls.
  Evidence for the pathway: by sequence model

Sub-pathway: DL-2,6-diaminopimelate from LL-2,6-diaminopimelate
Step 1 of 1: Diaminopimelate epimerase, gene dapF (PMI3336), UniProt B4F1X7, EC 5.1.1.7
  (2S,6S)-2,6-diaminopimelate = meso-2,6-diaminopimelate [RHEA:15393]
  Location: Cytoplasm
  Evidence for the pathway: by sequence model
